# ent-isokaurene synthase
EC 4.2.3.103
Class: Lyases > Carbon-oxygen lyases > Acting on phosphates
Systematic name: ent-copalyl-diphosphate diphosphate-lyase (cyclizing, ent-isokaurene-forming)
Also called: OsKSL5i; OsKSL6

## Reaction
- ent-copalyl diphosphate = ent-isokaurene + diphosphate

## Reactions in KEGG
- ent-Copalyl diphosphate <=> ent-Isokaurene + Diphosphate (R09903)

## Substrates
- ent-copalyl diphosphate

## Products
- ent-isokaurene; diphosphate

## Pathways
- Diterpenoid biosynthesis (map00904)
- Biosynthesis of secondary metabolites (map01110)

## Comment
- Two enzymes of the rice sub-species Oryza sativa ssp. indica, OsKSL5 and OsKSL6, produce ent-isokaurene. A variant of OsKSL5 from the sub-species Oryza sativa ssp. japonica produces ent-pimara-8(14),15-diene instead [cf. EC 4.2.3.30, ent-pimara-8(14),15-diene synthase].

## Orthologs
- ent-isokaurene synthase (KSL6, K16082)

## History
- EC 4.2.3.103 created 2012

## References
- Xu M et al. Functional characterization of the rice kaurene synthase-like gene family. Phytochemistry 68:312-26 (2007) PMID:17141283
- Xu M et al. Following evolution's lead to a single residue switch for diterpene synthase product outcome. Proc Natl Acad Sci U S A 104:7397-401 (2007) PMID:17456599
